Reaction: S-Sulfinatoglutathione + H2O <=> Glutathione + Sulfite
KEGG reaction R11947

Equation:
S-Sulfinatoglutathione + H2O <=> Glutathione + Sulfite

Compounds:
- H2O (C00001, H2O)
- Glutathione (C00051, C10H17N3O6S)
- Sulfite (C00094, H2SO3)
- S-Sulfinatoglutathione (C21787, C10H17N3O8S2)

Substrate-product pairs:
- Glutathione / S-Sulfinatoglutathione (RC03147)

Enzymes:
- persulfide dioxygenase (EC 1.13.11.18)

Comment:
- spontaneous
- the second step of two-step reaction (see R08678, R11946+R11947)

Cross-references:
- RHEA: 28658
